RTT-related protein known functional interaction networks
Genetic Landscape of Rett Syndrome Spectrum: Improvements and Challenges. Silvia Vidal, et al. Int J Mol Sci. 2019 Aug;20(16):3925. PMC6719047, Figure 2

RTT-related protein known functional interaction networks. (A) Chromatin modulation: Red for chromatin modifying enzymes, blue for proteins involved in MECP2-mediated transcriptional regulation and green for histone deacetylases (HDACs). (B) Ubiquitination processes: Red for proteins linked to ubiquitin-mediated proteolysis, green for proteins involved in ubiquitin-like modifier conjugation pathway and blue for ubiquitination and proteasome degradation proteins. (C) Synapsis: Red for proteins involved in GABAergic synapses, dark blue for proteins involved in glutamatergic synapses, light green for proteins involved in dopaminergic synapses, yellow for proteins involved in the synaptic vesicle cycle, pink for proteins in the calcium signalling pathway, dark green for potassium channels, light blue for proteins in the Ras signalling pathway, orange for proteins related to circadian entrainment and purple for neurotransmitter receptors and postsynaptic transmission proteins.

Automatic matches of the figure's words to Homo sapiens gene names (unchecked): CACNA1I, RHOBTB2, SATB2, KCNQ2, ZBTB18, SCN2A, NCOR2, TRRAP, GABBR2, ZFX, MEF2C, CHD4, ZNF620, HOMER2
